Characterised fungal biosynthetic genes: arthripenoids (FunBGCs)

Organism: Nectria sp. (in: ascomycete fungi)

Genes, in cluster order
- ntnA (AYO60864.1; 754 aa, +): FAD-dependent monooxygenase NtnA